Antibiotic biosynthesis in Streptomyces roseochromogenus subsp. oscitans

Class: Antibiotic biosynthesis

Member: 4-hydroxyphenylpyruvate 3-dimethylallyltransferase, gene cloQ, UniProt Q8GHB2, EC 2.5.1.111
  3-(4-hydroxyphenyl)pyruvate + dimethylallyl diphosphate = 3-dimethylallyl-4-hydroxyphenylpyruvate + diphosphate [RHEA:37055] PMID:12618544
  Evidence for the pathway: experimental (PMID:12618544)
Member: 4-hydroxy-3-prenylphenylpyruvate oxygenase/4-hydroxy-3-prenylbenzoate synthase, gene cloR, UniProt Q8GHB1, EC 1.13.11.83, 1.13.12.23
  3-dimethylallyl-4-hydroxyphenylpyruvate + O2 = 3-dimethylallyl-4-hydroxymandelate + CO2 [RHEA:52908] PMID:12777382
  3-dimethylallyl-4-hydroxymandelate + O2 = 3-dimethylallyl-4-hydroxybenzoate + CO2 + H2O [RHEA:52912] PMID:12777382
  Cofactors: Fe(2+)
  Regulation: Activated by ascorbate.
  Function: Involved in the biosynthesis of ring A of the aminocoumarin antibiotic clorobiocin (PubMed:12480894). Catalyzes two consecutive oxidative decarboxylations of 3-dimethylallyl-4-hydroxyphenylpyruvate (3DMA-4HPP) to yield 3-dimethylallyl-4-hydroxybenzoate (3DMA-4HB) via the 3-dimethylallyl-4-hydroxymandelic acid (3DMA-4HMA) intermediate (PubMed:12777382).
  Evidence for the pathway: curator inference (PMID:12480894)
